mini-ykkC regulon
Erwinia carotovora subsp. atroseptica SCRI1043, RegPrecise 3

Biological process: Multidrug resistance
Regulator family: RF01068
Regulog: mini-ykkC - Enterobacteriales
Regulator type: RNA regulatory element
Size: 1 genes in 1 operons
Method: comparative genomics reconstruction; positions are relative to the first gene's start codon

Regulated operons:
Operon ucaA
  Element: GCGATGGACGACCAT... at -66 (score 38.7)
  ucaA (ECA1917): Urea carboxylase (EC 6.3.4.6)
